MNXR120100: reaction in the MetaNetX namespace

Reaction: 2 O2 (MNXM735438) + 2 L-tryptophan residue (MNXM738630) = tryptophan tryptophylquinone residue (MNXM739452) + 2 H2O (WATER)
Mass and charge balanced.
Compounds:
- O2 (MNXM735438; chebi:15379), O2, charge 0, SMILES O=O
- L-tryptophan residue (MNXM738630; chebi:29954), C11H10N2O*2, charge 0, SMILES [*]N[C@@H](CC1=CNC2=C1C=CC=C2)C([*])=O
- tryptophan tryptophylquinone residue (MNXM739452; chebi:20251), C22H16N4O4*4, charge 0, SMILES [*]N[C@@H](CC1=CNC2=C1C(C1=C(C[C@H](N[*])C([*])=O)C3=C(C=CC=C3)N1)=CC(=O)C2=O)C([*])=O
- H2O (WATER; mnx:WATER), H2O, charge 0, SMILES [H]O[H]
EC numbers: 1.13.12

The same reaction in each source database:
- MetaCyc RXN-16453: 2 a [protein]-L-tryptophan + 2 dioxygen => tryptophan tryptophylquinone + 2 H2O
